Target: hsa-miR-101-3p
Organism: Homo sapiens
Identifier: MIMAT0000099

Regulation collected from pathway and interaction resources:
1. EZH2 (Histone-lysine N-methyltransferase EZH2) represses transcription of hsa-miR-101-3p [TransmiR; PMID 24002871, 26718325]
2. CEBPA (CCAAT/enhancer-binding protein alpha) induces transcription of hsa-miR-101-3p [TransmiR; PMID 28217257]
3. HMGA1 (High mobility group protein HMG-I/HMG-Y) induces transcription of hsa-miR-101-3p [TransmiR; PMID 19169275]
4. HNF4A (Hepatocyte nuclear factor 4-alpha) induces transcription of hsa-miR-101-3p [TransmiR; PMID 28217257]
5. MYC (Myc proto-oncogene protein) represses transcription of hsa-miR-101-3p [TransmiR; PMID 24002871]
6. ZEB1 (Zinc finger E-box-binding homeobox 1) represses transcription of hsa-miR-101-3p [TransmiR; PMID 28109909]